COVID-19 with obliterating endothelialitis associated with complement activation and accumulation of C5aR1-expressing macrophages around vessels
Potential long-term effects of SARS-CoV-2 infection on the pulmonary vasculature: a global perspective. Sarah Halawa, et al. Nat Rev Cardiol. 2022;19(5):314-331. PMC8647069, F8

a | Haematoxylin and eosin staining of obliterating endothelialitis lesions in the lung of a representative patient with coronavirus disease 2019 (COVID-19). b | Representative multiplexed immunohistochemical staining of complement component 5a receptor 1 (C5aR1; green), CD68 (red) and CD163 (orange) showing that obliterating endothelialitis is associated with C5aR1+ macrophages surrounding the arteries and endothrombus (white dashed line). c | Hypothetical pathway for complement-mediated inflammation of the pulmonary alveolus in COVID-19. (1) Severe acute respiratory syndrome coronavirus 2 (SARS-CoV-2) attaches to an angiotensin-converting enzyme 2 (ACE2) receptor on a type II alveolar epithelial cell (AEC-II), and the cell undergoes apoptosis. (2) Complement activation is initiated upon recognition of viral glycans by lectins (such as collectin 11 and ficolin 1, which are secreted by AEC-II) complexed with mannose-binding lectin-associated serine proteases (MASPs), including MASP2. Direct binding of MASP2 to the nucleoprotein of SARS-CoV-2 has also been suggested to initiate lectin pathway activation. (3) Complement deposition and membrane attack complex (MAC)–C5b-9 formation on AECs cause inflammasome activation and cell damage. (4) Release of complement C5a increases vascular permeability and recruitment/activation of polymorphonuclear leukocytes (PMNs) and monocytes to the alveolus. (5) Monocytes differentiated into inflammatory macrophages overproduce pro-inflammatory cytokines in response to C3a and C5a stimulation. (6) Endothelial cell (EC) activation by C5a and MAC predisposes to thrombus formation, which is further increased through mannose-binding lectin recognition of viral particles in the vascular compartment, leading to the cleavage of thrombin and fibrinogen by MASPs. Drugs that can target complement activation are shown in the pink boxes. DAMP, damage-associated molecular pattern; mAB, monoclonal antibody. Parts a and b adapted from ref., Springer Nature Ltd. Part c adapted from ref., CC BY 4.0 (https://creativecommons.org/licenses/by/4.0/).

Possible Homo sapiens genes, matched automatically to the figure's text: CD163, CD68, ACE2
